Ketoconazole
Poeciliopsis lucida, Comparative Toxicogenomics Database, MeSH D007654

Ketoconazole results in decreased activity of protein:
- CYP1A (PMID 23064032)

Effects on cell and tissue processes:
- Ketoconazole affects cellular response to chemical stimulus, in Hepatocytes, Cell Line, Tumor, Intracellular Space (PMID 35608517)
- [Ketoconazole affects cellular response to chemical stimulus] which results in decreased metabolism of Tretinoin, in Hepatocytes, Cell Line, Tumor, Intracellular Space (PMID 35608517)
- [[Ketoconazole affects cellular response to chemical stimulus] which results in decreased metabolism of Tretinoin] which results in increased abundance of Tretinoin, in Hepatocytes, Cell Line, Tumor, Intracellular Space (PMID 35608517)
- [Ketoconazole affects cellular response to chemical stimulus] which results in increased abundance of Tretinoin, in Hepatocytes, Cell Line, Tumor, Intracellular Space (PMID 35608517)
